class II lanthipeptide synthase
KEGG ortholog K27862
Symbol: lanM, procM
EC: 3.13.2.4
